SynGO synapse annotation of Rpl7a
GO-CAM causal activity model. Organism: Mus musculus.
Rationale: 14/5/2018 Pim rule: NAS_CPLX_2 rationale: Polyribosomes are present in dendritic spines (PMID:12165474, electron microscopy). The ribosome is the central holoenzyme in the process of "translation (GO:0006412)". RL7A is a generally accepted constituent of the ribosome that together with other ribosomal subunits contributes to the intrinsic activity of the ribosomal complex.. No functions of RL7A are known independent from the ribosomal complex. Inference to term "translation (GO:0006412)" occurs_in "postsynapse (GO:0098794:)" is trivial. C_ref CC: PMID:12165474 (dendritic spine head) P_inf CC: SynGO ID #629 P_inf CC additional: - Bayes et al.(2012), PMID:23071613, TableS1, prep:psd - Collins et al.(2006), PMID:16635246, consensus, prep:psd - Distler et al.(2014), PMID:25211037, Table S1, prep:synapse Complex membership: RL7A protein is a fixed member of the 60S ribosomal subunit complex. - Shown in crystal structure (PMID:28138070, see Fig.1, name: eL8) - GO annotations to "structural constituent of ribosome (GO:0003735)" (ISO and IEA). Experimental description: Briefly adult mouse brains (2-16 months, 20 animals, 10 g wet weight) were homogenized ... p. 915
Gene products: Rpl7a

Annotated activities:
1. activity of Rpl7a [author statement without traceable support: PMID 16452087]
   part of: translation at postsynapse [PMID 16452087]